Fatty Acids, Nonesterified
Sus scrofa, Comparative Toxicogenomics Database, MeSH D005230

Interactions in context:
- GH1 protein inhibits the reaction [Lipopolysaccharides results in increased abundance of Fatty Acids, Nonesterified] (PMID 9185964)
- Bezafibrate inhibits the reaction [[Cisplatin results in decreased activity of PPARA protein] which results in increased abundance of Fatty Acids, Nonesterified] (PMID 16316343)
- [Cisplatin results in decreased activity of PPARA protein] which results in increased abundance of Fatty Acids, Nonesterified (PMID 16316343)
